Serine/threonine-protein kinase haspin (gene GSG2, UniProt Q8TF76, HMDBP01171, locus 17p13); also called Germ cell-specific gene 2 protein, H-haspin, Haploid germ cell-specific nuclear protein kinase

Organism: Homo sapiens
EC: 2.7.11.1
Location: Nucleus
General function: Involved in protein kinase activity
Specific function: Required for normal alignment of chromosomes at metaphase. Phosphorylates histone H3 'Thr-3' during mitosis
Domains: Pkinase (PF00069)

Associated metabolites:
Magnesium

Gene Ontology:
Function: protein kinase activity; transferase activity, transferring phosphorus-containing groups; binding; catalytic activity; transferase activity; kinase activity; nucleoside binding; purine nucleoside binding; adenyl nucleotide binding; adenyl ribonucleotide binding; atp binding
Process: metabolic process; phosphate metabolic process; phosphorus metabolic process; protein amino acid phosphorylation; cellular metabolic process; phosphorylation

References:
PMID 14702039, PMID 15489334, PMID 18669648, PMID 19690332, PMID 17525332, PMID 17344846, PMID 11228240, PMID 11311556, PMID 15681610, PMID 16565220